Organism: Homo sapiens
Source: DIANA-TarBase

Experimentally supported targets (34):
ADNP, ANKHD1-EIF4EBP3, ATAD2, ATL3, AZIN1, CEMIP, CNBP, CUL4B, DDX17, EIF4G2, EMP1, FBN2, FNDC3B, GARS1, GLB1, MIB1, MRPL16, MYO5A, NIPAL2, PDLIM5, PITPNB, PLS3, PRRX1, PTPRG, PUM1,
RAB1A, RIPK2, SERPINH1, SOCS3, SPSB1, STAT1, STAT2, WDR12, ZNF827

microRNA: hsa-miR-567
